MRPS34: pathway-derived functional interactions
Reactome functional interaction network. Organism: Homo sapiens.

- MRPS34 acts on [catalysis, same complex, shared input] GADD45GIP1, MRPL1, MRPL10, MRPL11, MRPL12, MRPL13, MRPL14, MRPL15, MRPL16, MRPL17, MRPL18, MRPL19, MRPL2, MRPL20, MRPL21, MRPL22, MRPL23, MRPL24, MRPL27, MRPL28, MRPL3, MRPL30, MRPL32, MRPL33, MRPL34, MRPL35, MRPL36, MRPL37, MRPL38, MRPL39, MRPL4, MRPL40, MRPL41, MRPL42, MRPL43, MRPL44, MRPL45, MRPL46, MRPL47, MRPL48, MRPL49, MRPL50, MRPL51, MRPL52, MRPL53, MRPL54, MRPL55, MRPL57, MRPL58, MRPL9, OXA1L.
- MRPS34 is functionally linked, without direction, to [same complex, shared input] GFM1, GFM2, MRRF, MTIF2, MTIF3, MTRF1L, TUFM.
- MRPS34 is functionally linked, without direction, to [same complex] AURKAIP1, CHCHD1, DAP3, ERAL1, KGD4, MRPS10, MRPS11, MRPS12, MRPS14, MRPS15, MRPS16, MRPS17, MRPS18A, MRPS18B, MRPS18C, MRPS2, MRPS21, MRPS22, MRPS23, MRPS24, MRPS25, MRPS26, MRPS27, MRPS28, MRPS30, MRPS31, MRPS33, MRPS35, MRPS5, MRPS6, MRPS7, MRPS9, PTCD3.